Relations of Homo sapiens TERF1 in Comparative Toxicogenomics Database, through Pathway Commons
Gene-to-gene relations here were derived automatically, often by joining two papers through a shared chemical. They need not mean that one gene acts on the other.

TERF1 has its expression controlled by INS [PMID 28628672]; NFATC4 [PMID 34192554]; NOG [PMID 27188386].
TERF1 has its state changed by ABCB1 [PMID 25728017, 28903495]; ALAD [PMID 16341691, 19515364, 20510440, 28903495, 30025905, 30081045]; ALDH2 [PMID 28212632, 28903495]; BACH1 [PMID 28903495, 36096218]; GCLM [PMID 25728017, 28903495]; GSTT1 [PMID 25728017, 28903495]; HECTD4 [PMID 28212632, 28903495]; MT2A [PMID 22005883, 28903495]; MYL2 [PMID 28212632, 28903495]; SLC11A2 [PMID 25483413, 28903495]; SLC4A7 [PMID 17687451, 28903495]; STIM1 [PMID 24953315, 28903495]; TRPC1 [PMID 24953315, 28903495]; VDR [PMID 19515364, 20692022, 23433214, 28903495].
TERF1 is affected by 2,2',4,4',5,5'-hexachlorobiphenyl [PMID 26330309]; 2-methylcholine [PMID 21179406]; 3,3',4,4',5-pentachlorobiphenyl [PMID 26330309]; 3-isobutyl-1-methyl-7H-xanthine [PMID 28628672]; 4-hydroxynon-2-enal [PMID 12419474]; Arsenic Trioxide [PMID 15904916]; FR900359 [PMID 37730182]; Resveratrol [PMID 19559722]; Selenium [PMID 19244175]; Vitamin E [PMID 19244175]; aflatoxin M1 [PMID 30928695]; all-trans-retinoic acid [PMID 26330309]; amiodarone [PMID 19774075]; aristolochic acid A [PMID 33212167]; atrazine [PMID 22378314]; benzo[a]pyrene [PMID 27901495]; benzo[a]pyrene diol epoxide I [PMID 20018196]; bisphenol A [PMID 28628672]; bisphenol F [PMID 28628672]; cyclosporin A [PMID 25562108]; dexamethasone [PMID 28628672]; dicrotophos [PMID 28302478]; dimethyl sulfoxide [PMID 26330309]; dorsomorphin [PMID 27188386]; doxorubicin [PMID 29803840].
TERF1 is affected by ethanol [PMID 34192554, 34405320]; geraniol [PMID 27683099]; gold molecular entity [PMID 34973136]; indometacin [PMID 28628672]; lead(0) [PMID 28903495]; phenylmercury acetate [PMID 26272509, 27188386]; phorbol 13-acetate 12-myristate [PMID 26330309]; pterostilbene [PMID 34405320]; sodium arsenite [PMID 29319823]; sunitinib [PMID 31533062]; tebuconazole [PMID 30458266]; tert-butyl hydroperoxide [PMID 12419474]; valproic acid [PMID 25979313]; vorinostat [PMID 27188386].